Compound: Macrophylline
KEGG compound C10348

[Properties]
* Formula: C13H21NO3
* Exact mass: 239.1521
* Mol weight: 239.31

[Classification]
* Phytochemical compounds > Alkaloids > Alkaloids derived from ornithine > Pyrrolizidine alkaloids

[Cross-references]
* CAS: 27841-97-0
* PubChem: 12534
* ChEBI: 6627
* KNApSAcK: C00002100
* J-GLOBAL: J17.701F
